Type: protein
Organism: Homo sapiens

Curated causal relations that act on it:
1. ADCYAP1 (Pituitary adenylate cyclase-activating polypeptide) up-regulates [this protein] by binding.
  Evidence (PMID 8703026; Homo sapiens): Type i pacap receptors bind pacap-27 and -38. the potencies of the two forms of pacap are similar for adenylate cyclase stimulation, whereas pacap-38 is more potent than pacap-27 in phospholipase c activation.
2. Pituitary adenylate cyclase-activating peptide-27 (small molecule) up-regulates the activity of [this protein] by chemical activation.
  Evidence (PMID 31160049; Homo sapiens, HEK-293A cell; Ligand-GPCR dataset): Here we systematically quantified ligand-induced interactions between 148 GPCRs and all 11 unique G alpha subunit C-termini. For each receptor, we probed chimeric G alpha subunit activation via a transforming growth factor-alpha (TGF alpha) shedding response in HEK293 cells lacking endogenous Gq/11- and G12/13- signaling.   We defined positive coupling if any member of the subfamily scored LogRAi ≥ -1 and negative coupling if all of the members scored LogRAi < -1 (Figure 3A-B). ROC analysis gives AUC = 0.78 (Figure S4A) when considering high-confidence known coupling data and suggested a threshold of LogRAi ≥ -1.0 for defining true couplings.   The score associated to this interaction has a LogRAi ≥ -1.0.

Regulated entity: ADCYAP1R1
Identifier: P41586
Protein name: Pituitary adenylate cyclase-activating polypeptide type I receptor